TANC1
Type: protein
Organism: Homo sapiens
Identifier: Q9C0D5
Protein name: Protein TANC1

Curated causal relations that act on it:
1. DLG4 (MAGUK scaffold protein DLG4) up-regulates the activity of TANC1 by binding.
  Evidence (PMID 21068316; Rattus norvegicus, brain): In the present study, we provide evidence that TANC1 and its close relative TANC2 regulate dendritic spines and excitatory synapses. our results indicate that TANC-dependent spine/synapse maintenance requires TANC binding to PSD-95, which promotes synaptic localization of TANC proteins. Thus, it is likely that interaction with PSD-95 concentrates TANC proteins at synapses, where they play a role in mediating PSD-95-dependent maintenance of spines and synapses.